SIX6 (SIX homeobox 6)
Signalling relations curated in SPIKE. Organism: Homo sapiens.

- Member of: SIX homeobox (family)
- Upstream: SIX3 activates (+) SIX6 by transcription regulation [Liu 2010, PMID 20890044]
- Upstream: LHX2 activates (+) SIX6 by transcription regulation. In the optic vesicle [Tetreault 2009, PMID 19146846]
- Upstream: PAX6 activates (+) SIX6 by transcription regulation. In the optic vesicle [Tetreault 2009, PMID 19146846]
- Interacts with: TLE1 [PMID 12441302]; TLE5 (IP) [PMID 12441302, 16713569]